EC 4.1.1.25: tyrosine decarboxylase (BRENDA) (part 3 of 3)
Reaction: L-tyrosine = tyramine + CO2

Protein in Sanguinaria canadensis: studied in [Chapple 1986, Facchini 2000]
Natural substrates and products in Sanguinaria canadensis: L-Tyrosine -> Tyramine + CO2 [Facchini 2000]
Substrates and products in Sanguinaria canadensis: L-Tyr -> Tyramine + CO2 [Chapple 1986]; L-Dopa -> dopamine + CO2 [Facchini 2000]; exclusive substrate specificity for L-amino acids with either indole or phenol side chains, but not both, inactive toward L-phenylalanine and L-tryptophan [Facchini 2000]
Cofactors in Sanguinaria canadensis: pyridoxal 5'-phosphate (functional group) [Chapple 1986]; pyridoxal 5'-phosphate [Facchini 2000]
Source tissue in Sanguinaria canadensis: rhizome [Chapple 1986]
Application in Sanguinaria canadensis: pharmacology (biosynthesis of pharmaceutically important monoterpenoid indole alkaloids) [Facchini 2000]
Names used in Sanguinaria canadensis: AADC [Facchini 2000]; L-amino acid decarboxylase [Facchini 2000]; TYDC [Facchini 2000]

Protein in Ulmus pumila: studied in [Kmiec 2018]
Natural substrates and products in Ulmus pumila: L-Tyrosine -> Tyramine + CO2 [Kmiec 2018]
Cofactors in Ulmus pumila: pyridoxal 5'-phosphate [Kmiec 2018]
Specific activity in Ulmus pumila: measurement of tyramine levels in healthy and damaged leaves, and in galls built by Tetraneura ulmi first instar larvae, overview. In galling leaves, the level of biogenic amines is higher than in the control ones [Kmiec 2018]
Function in Ulmus pumila: metabolism (changes in the contents of plant biogenic amines (putrescine, cadaverine, spermidine, tryptamine, spermine and histamine) and key enzymes of their biosynthesis, i.e. lysine decarboxylase (LDC), tyrosine decarboxylase, and ornithine decarboxylase (ODC) in galls and other parts of Siberian elm (Ulmus pumila) leaves during the galling process caused by the aphid Tetraneura ulmi, overview) [Kmiec 2018]
Source tissue in Ulmus pumila: leaf [Kmiec 2018]; tyrosine decarboxylase (TyDC) activity decreases in Siberian elm tissues, healthy leaves, damaged leaves and galls, during galling process through Tetraneura ulmi [Kmiec 2018]; plant gall [Kmiec 2018]
pH optimum in Ulmus pumila: 5.6 [Kmiec 2018]
Temperature optimum in Ulmus pumila: 30 °C (assay at) [Kmiec 2018]
Names used in Ulmus pumila: TYDC [Kmiec 2018]

Protein in Viola x wittrockiana: A0A286MME8 (cv. Mengdie) [Yang 2018]
Natural substrates and products in Viola x wittrockiana: L-Tyrosine -> Tyramine + CO2 [Yang 2018]
Cofactors in Viola x wittrockiana: pyridoxal 5'-phosphate [Yang 2018]
Function in Viola x wittrockiana: physiological function (the contents of tyramine lead to flower blotches formation in cyanic blotches of the petals in plant flowers, probably due to the higher expression of VwTYDC gene) [Yang 2018]
Source tissue in Viola x wittrockiana: flower (high expression level) [Yang 2018]; leaf [Yang 2018]; enzyme VwTYDC is significantly higher expressed in flowers than stems, and leaves, no expression in roots, tissue expression analysis. In addition, VwTYDC expression are higher in cyanic blotches than those observed in acyanic blotches of petal. Metabolites analysis shows the contents of tyramine in cyanic blotches are also higher than that in acyanic areas. The contents of tyramine in cyanic blotches are also higher than that in acyanic area, expression levels of VwTYDC at six different stages of flower development (1-6 stages) in cyanic blotches and acyanic areas, overview [Yang 2018]; stem [Yang 2018]
Cloning in Viola x wittrockiana: DNA and amino acid sequence determination and analysis, quantitative real-time PCR [Yang 2018]
Names used in Viola x wittrockiana: TYDC1 [Yang 2018]; VwTYDC [Yang 2018]

Protein in Levilactobacillus brevis IOEB 9809: isolated from wine [Moreno-Arribas 2001]; tyrP (Q7B9Y8) [Lucas 2002]; studied in [Lucas 2007, Arena 2011]
Natural substrates and products in Levilactobacillus brevis IOEB 9809: L-Tyrosine -> Tyramine + CO2 (tyrosine decarboxylation in lactobacilli) [Moreno-Arribas 2001]; L-Tyrosine -> Tyramine + CO2 [Lucas 2002, Lucas 2007]; agmatine deiminase pathway genes in Lactobacillus brevis are linked to the tyrosine decarboxylation operon in a putative acid resistance locus, overview [Lucas 2007]
Substrates and products in Levilactobacillus brevis IOEB 9809: L-Tyrosine -> Tyramine + CO2 (highly specific for L-tyrosine) [Moreno-Arribas 2001]; not: histidine, lysine, phenylalanine, tryptophan, ornithine, L-DOPA [Moreno-Arribas 2001]; L-Tyrosine -> Tyramine + CO2 (specific for tyrosine) [Lucas 2002]; L-Tyrosine -> Tyramine + CO2 [Arena 2011]

Protein in Chondrodendron tomentosum / Colchicum autumnale / Petunia sp.: studied in [Facchini 2000]
Natural substrates and products in Chondrodendron tomentosum / Colchicum autumnale / Petunia sp.: L-Tyrosine -> Tyramine + CO2 [Facchini 2000]
Substrates and products in Chondrodendron tomentosum / Colchicum autumnale / Petunia sp.: L-Dopa -> dopamine + CO2 [Facchini 2000]; exclusive substrate specificity for L-amino acids with either indole or phenol side chains, but not both, inactive toward L-phenylalanine and L-tryptophan [Facchini 2000]
Cofactors in Chondrodendron tomentosum / Colchicum autumnale / Petunia sp.: pyridoxal 5'-phosphate [Facchini 2000]
Application in Chondrodendron tomentosum / Colchicum autumnale / Petunia sp.: pharmacology (biosynthesis of pharmaceutically important monoterpenoid indole alkaloids) [Facchini 2000]
Names used in Chondrodendron tomentosum / Colchicum autumnale / Petunia sp.: AADC [Facchini 2000]; L-amino acid decarboxylase [Facchini 2000]; TYDC [Facchini 2000]

Protein in Enterococcus faecium: studied in [Liu 2014]
Substrates and products in Enterococcus faecium: L-phenylalanine -> beta-phenylethylamine + CO2 [Liu 2014]; L-Tyrosine -> Tyramine + CO2 (preferred substrate) [Liu 2014]
Inhibitors (-) in Enterococcus faecium: NaCl (decarboxylation of substrate phenylalanine is inhibited increasing concentrations of NaCl, no inhibition for substrate tyrosine) [Liu 2014]
Subunits in Enterococcus faecium: x * 70300, calculated [Liu 2014]
Molecular weight in Enterococcus faecium: 70300 Da (x * 70300, calculated) [Liu 2014]
pH optimum in Enterococcus faecium: 6 [Liu 2014]
Temperature optimum in Enterococcus faecium: 25 °C [Liu 2014]
Cloning in Enterococcus faecium: expression in Escherichia coli [Liu 2014]

Protein in Rhodiola crenulata: I7B4Z2 [Lan 2013]
Expression in Rhodiola crenulata: up-regulated (gene expression is induced coordinately with the expression of UDP-glucuronosyltransferase, the last gene involved in salidroside biosynthesis, in salicylic acid/methyl jasmonate treatment. The expression of both enzymes is dramatically upregulated by salicylic acid, respectively 49 folds and 36 folds compared with control. Methyl jasmonate also significantly increases their expression in hairy root cultures) [Lan 2013]
Source tissue in Rhodiola crenulata: flower (higher expression levels in leaves than in flowers and roots) [Lan 2013]; leaf (higher expression levels in leaves than in flowers and roots) [Lan 2013]; gene expressing levels are consistent with the salidroside accumulation levels [Lan 2013]; root (higher expression levels in leaves than in flowers and roots) [Lan 2013]; stem (highest expression) [Lan 2013]
Application in Rhodiola crenulata: synthesis (engineering of a salidroside biosynthetic pathway in Rhodiola crenulata hairy roots via metabolic engineering strategy of overexpression. All the transgenic lines show much higher expression levels of tyrosine decaboxylase than non-transgenic one. The transgenic lines produce tyramine, tyrosol and salidroside at higher levels, which are respectively 3.216.84, 1.502.19 and 1.273.47 folds compared with the corresponding compound in non-transgenic lines) [Lan 2013]
Names used in Rhodiola crenulata: TYDC [Lan 2013]

Protein in Nicotiana tabacum: studied in [Chapple 1986]; cv. Xanthi [Guillet 2005]
Natural substrates and products in Nicotiana tabacum: L-Tyrosine -> Tyramine + CO2 (under some circumstances, enzyme activity can exert a rate-limiting control over the carbon flux allocated to the biosynthesis of hydroxycinnamic acid amides of tyramine) [Guillet 2005]
Substrates and products in Nicotiana tabacum: L-Tyr -> Tyramine + CO2 [Chapple 1986]
Cofactors in Nicotiana tabacum: pyridoxal 5'-phosphate (functional group) [Chapple 1986]
Inhibitors (-) in Nicotiana tabacum: alpha-Fluoromethyltyrosine (weak) [Chapple 1986]
Source tissue in Nicotiana tabacum: leaf [Guillet 2005]
Names used in Nicotiana tabacum: TYDC [Guillet 2005]

Protein in Cytisus scoparius: studied in [Facchini 2000]
Substrates and products in Cytisus scoparius: L-Dopa -> dopamine + CO2 [Facchini 2000]; exclusive substrate specificity for L-amino acids with either indole or phenol side chains, but not both, inactive toward L-phenylalanine and L-tryptophan [Facchini 2000]
Cofactors in Cytisus scoparius: pyridoxal 5'-phosphate [Facchini 2000]
Application in Cytisus scoparius: pharmacology (biosynthesis of pharmaceutically important monoterpenoid indole alkaloids) [Facchini 2000]
Names used in Cytisus scoparius: AADC [Facchini 2000]; L-amino acid decarboxylase [Facchini 2000]; TYDC [Facchini 2000]

Protein in Brachypodium distachyon: LOC100840315 (I1HS24) [Noda 2015]
Natural substrates and products in Brachypodium distachyon: L-Tyrosine -> Tyramine + CO2 [Noda 2015]
Cofactors in Brachypodium distachyon: pyridoxal 5'-phosphate [Noda 2015]
Cloning in Brachypodium distachyon: gene tdc, functional recombinant overexpression in engineered Saccharomyces cerevisiae strain YPH499. Bradi2g51170.1 is introduced into the L-tyrosine overproducing yeast strain that is constructed by the introduction of mutant genes that promote deregulated feedback inhibition. The amount of tyramine produced by the resulting transformant is 6.6fold higher (approximately 200 mg/l) than in the control strain. Method evaluation, overview [Noda 2015]
Names used in Brachypodium distachyon: Bradi2g51170 [Noda 2015]; L-Tyrosine decarboxylase [Noda 2015]; LOC100840315 (locus name) [Noda 2015]; TDC [Noda 2015]

Protein in Lactiplantibacillus plantarum: tdc (A2I9X8) (strain ATCC 14917, gene tdc) [Arena 2007]
Natural substrates and products in Lactiplantibacillus plantarum: L-Tyrosine -> Tyramine + CO2 [Arena 2007]
Cofactors in Lactiplantibacillus plantarum: pyridoxal 5'-phosphate [Arena 2007]
pH optimum in Lactiplantibacillus plantarum: 5 (assay at) [Arena 2007]
Temperature optimum in Lactiplantibacillus plantarum: 35 °C (assay at) [Arena 2007]
Cloning in Lactiplantibacillus plantarum: gene tdc, DNA and amino acid sequence determination and analysis [Arena 2007]
Names used in Lactiplantibacillus plantarum: TDC [Arena 2007]

Protein in Oryza sp.: studied in [Park 2009]
Variants in Oryza sp.: fusion construct of tyrosine decarboxylase and tyramine N-hydroycinnamoyltransferase [Park 2009]
Cloning in Oryza sp.: transformation of fusion product of tyrosine decarboxylase and tyramine N-hydroxycinnamoyltransferase in Agrobacterium tumefaciens [Park 2009]
Application in Oryza sp.: nutrition (production of plant secondary metabolites) [Park 2009]
Names used in Oryza sp.: TYDC [Park 2009]; tyrosine decarboxylase [Park 2009]

Protein in Citrus sp.: studied in [Bartley 2010]
Substrates and products in Citrus sp.: L-Tyrosine -> Tyramine + CO2 [Bartley 2010]
Cofactors in Citrus sp.: pyridoxal 5'-phosphate (dependent on) [Bartley 2010]
Localisation in Citrus sp.: cytosol [Bartley 2010]
Source tissue in Citrus sp.: leaf [Bartley 2010]
Names used in Citrus sp.: TYDC [Bartley 2010]

Protein in Papaver somniferum TYDC-2: TYDC-2 [Guillet 2000]
Natural substrates and products in Papaver somniferum TYDC-2: L-Tyrosine -> Tyramine + CO2 [Guillet 2000]; L-Tyrosine -> Tyramine + CO2 (ramification of the shikimate pathway) [Guillet 2000]
Substrates and products in Papaver somniferum TYDC-2: L-Tyrosine -> Tyramine + CO2 (specific for tyrosine) [Guillet 2000]; not: tryptophan [Guillet 2000]

Protein in Rhodiola rosea: studied in [Gyoergy 2009]
Natural substrates and products in Rhodiola rosea: L-Tyrosine -> Tyramine + CO2 [Gyoergy 2009]
Source tissue in Rhodiola rosea: leaf [Gyoergy 2009]; root [Gyoergy 2009]
Names used in Rhodiola rosea: TyrDC [Gyoergy 2009]

Protein in Annona macroprophyllata: studied in [De la Cruz-Chacon 2013]
Function in Annona macroprophyllata: physiological function (alkaloid biosynthesis at early developmental stages is related to embryo growth and development) [De la Cruz-Chacon 2013]
Source tissue in Annona macroprophyllata: embryo (in developing embryo during imbibition and germination, tyrosine dearboxylase is active together with polyphenol oxidase, amine oxidase and norcoclaurine synthase) [De la Cruz-Chacon 2013]; no activity in endosperm [De la Cruz-Chacon 2013]; seedling (in seedling with leaf primordia and seedlings with two true leaves, activity of tyrosine decarboxylase, polyphenol oxidase, and amine oxidase is detected in all tissues) [De la Cruz-Chacon 2013]

Protein in Latilactobacillus curvatus: subspecies Lactobacillus curvatus curvatus [Komprda 2008]; studied in [Torriani 2008]
Substrates and products in Latilactobacillus curvatus: L-Tyrosine -> Tyramine + CO2 [Komprda 2008, Torriani 2008]
Cofactors in Latilactobacillus curvatus: pyridoxal 5'-phosphate [Komprda 2008, Torriani 2008]

Protein in Levilactobacillus brevis CGMCC 1.2028: tdc (J7GQ11) [Zhang 2014]
Substrates and products in Levilactobacillus brevis CGMCC 1.2028: L-Dopa -> dopamine + CO2 (43.9% of the activity with L-tyrosine) [Zhang 2014]; L-Tyrosine -> Tyramine + CO2 [Zhang 2014]; no substrates: L-phenylalanine, L-tryptophan [Zhang 2014]

Protein in Enterococcus casseliflavus / Enterococcus durans: studied in [Komprda 2008]
Substrates and products in Enterococcus casseliflavus / Enterococcus durans: L-Tyrosine -> Tyramine + CO2 [Komprda 2008]
Cofactors in Enterococcus casseliflavus / Enterococcus durans: pyridoxal 5'-phosphate [Komprda 2008]

Protein in Limosilactobacillus fermentum / Staphylococcus epidermidis / Staphylococcus xylosus: studied in [Torriani 2008]
Substrates and products in Limosilactobacillus fermentum / Staphylococcus epidermidis / Staphylococcus xylosus: L-Tyrosine -> Tyramine + CO2 [Torriani 2008]
Cofactors in Limosilactobacillus fermentum / Staphylococcus epidermidis / Staphylococcus xylosus: pyridoxal 5'-phosphate [Torriani 2008]

Protein in Enterococcus faecalis DISAV1022: studied in [Pessione 2009]
Substrates and products in Enterococcus faecalis DISAV1022: L-phenylalanine -> beta-phenylethylamine + CO2 (L-phenylalanine is decarboxylated to beta-phenylethylamine (10% yield) only when tyrosine is completely depleted) [Pessione 2009]; L-Tyrosine -> Tyramine + CO2 [Pessione 2009]

Protein in Lactococcus cremoris / Lactococcus lactis subsp. lactis: studied in [Bunkova 2011]
Substrates and products in Lactococcus cremoris / Lactococcus lactis subsp. lactis: L-Tyrosine -> Tyramine + CO2 [Bunkova 2011]
Expression in Lactococcus cremoris / Lactococcus lactis subsp. lactis: up-regulated (the highest production of tyramine is obtained within the culture with the highest (2% w/v) NaCl concentration applied. In all salt concentrations tested, the highest production of tyramine is determined during the cultivation with 0.5% (w/v) lactose without oxygen access. At the same concentrations of NaCl and lactose, a higher amount of tyramine is detected under anaerobic conditions) [Bunkova 2011]

Protein in Enterococcus faecalis R612Z1: tyrDC (Q8KXD2) [Liu 2014]
Substrates and products in Enterococcus faecalis R612Z1: L-phenylalanine -> beta-phenylethylamine + CO2 [Liu 2014]; L-Tyrosine -> Tyramine + CO2 (preferred substrate) [Liu 2014]

Protein in Enterococcus faecium R615Z1: studied in [Liu 2014]
Substrates and products in Enterococcus faecium R615Z1: L-phenylalanine -> beta-phenylethylamine + CO2 [Liu 2014]; L-Tyrosine -> Tyramine + CO2 (preferred substrate) [Liu 2014]

Protein in Enterococcus faecalis EF37: studied in [Torriani 2008]
Substrates and products in Enterococcus faecalis EF37: L-Tyrosine -> Tyramine + CO2 [Torriani 2008]

Protein in Lactococcus cremoris CCDM 824 / Lactococcus lactis subsp. lactis CCDM 1004: studied in [Bunkova 2011]
Substrates and products in Lactococcus cremoris CCDM 824 / Lactococcus lactis subsp. lactis CCDM 1004: L-Tyrosine -> Tyramine + CO2 [Bunkova 2011]

Protein in Thalictrum flavum subsp. glaucum: TYDC1 (Q9AXN7) [Torrens-Spence 2013]
Variants in Thalictrum flavum subsp. glaucum: generation of a chimeric protein composed of Thalictrum flavum tyrosine decarboxylase residues 1300 and Petroselinum crispum romatic acetaldehyde synthase residues 300514. The hybrid enzyme behaves primarily as a wild-type Petroselinum crispum acetaldehyde synthase [Torrens-Spence 2013]

Protein in Enterococcus faecalis ATCC 700802 / V583: tdc (Q838D6) [Perez 2017]
Natural substrates and products in Enterococcus faecalis ATCC 700802 / V583: L-Tyrosine -> Tyramine + CO2 [Perez 2017]

References:
[Chapple 1986] Chapple, C.C.S.; Walker, M.A.; Ellis, B.E. Plant tyrosine decarboxylase can be strongly inhibited by L-alpha-aminooxy-beta-phenylpropionate (1986), Planta, 167, 101-105.
[Moreno-Arribas 2001] Moreno-Arribas, V.; Lonvaud-Funel, A. Purification and characterization of tyrosine decarboxylase of Lactobacillus brevis IOEB 9809 isolated from wine (2001), FEMS Microbiol. Lett., 195, 103-107.
[Lucas 2002] Lucas, P.; Lonvaud-Funel, A. Purification and partial gene sequence of the tyrosine decarboxylase of Lactobacillus brevis IOEB 9809 (2002), FEMS Microbiol. Lett., 211, 85-89.
[Facchini 2000] Facchini, P.J.; Huber-Allanach, K.L.; Tari, L.W. Plant aromatic L-amino acid decarboxylases: evolution, biochemistry, regulation, and metabolic engineering applications (2000), Phytochemistry, 54, 121-138.
[Guillet 2000] Guillet, G.; Poupart, J.; Basurco, J.; De Luca, V. Expression of tryptophan decarboxylase and tyrosine decarboxylase genes in tobacco results in altered biochemical and physiological phenotypes (2000), Plant Physiol., 122, 933-943.
[Guillet 2005] Guillet, G.; De Luca, V. Wound-inducible biosynthesis of phytoalexin hydroxycinnamic acid amides of tyramine in tryptophan and tyrosine decarboxylase transgenic tobacco lines (2005), Plant Physiol., 137, 692-699.
[Arena 2007] Arena, M.E.; Fiocco, D.; Manca de Nadra, M.C.; Pardo, I.; Spano, G. Characterization of a Lactobacillus plantarum strain able to produce tyramine and partial cloning of a putative tyrosine decarboxylase gene (2007), Curr. Microbiol., 55, 205-210.
[Lucas 2007] Lucas, P.M.; Blancato, V.S.; Claisse, O.; Magni, C.; Lolkema, J.S.; Lonvaud-Funel, A. Agmatine deiminase pathway genes in Lactobacillus brevis are linked to the tyrosine decarboxylation operon in a putative acid resistance locus (2007), Microbiology, 153, 2221-2230.
[Komprda 2008] Komprda, T.; Burdychova, R.; Dohnal, V.; Cwikova, O.; Sladkova, P.; Dvorackova, H. Tyramine production in Dutch-type semi-hard cheese from two different producers (2008), Food Microbiol., 25, 219-227.
[Torriani 2008] Torriani, S.; Gatto, V.; Sembeni, S.; Tofalo, R.; Suzzi, G.; Belletti, N.; Gardini, F.; Bover-Cid, S. Rapid detection and quantification of tyrosine decarboxylase gene (tdc) and its expression in Gram-positive bacteria associated with fermented foods using PCR-based methods (2008), J. Food Prot., 71, 93-101.
[Park 2009] Park, S.; Kang, K.; Kim, Y.S.; Back, K. Endosperm-specific expression of tyramine N-hydroxycinnamoyltransferase and tyrosine decarboxylase from a single self-processing polypeptide produces high levels of tyramine derivatives in rice seeds (2009), Biotechnol. Lett., 31, 911-915.
[Gyoergy 2009] Gyoergy, Z.; Jaakola, L.; Neubauer, P.; Hohtola, A. Isolation and genotype-dependent, organ-specific expression analysis of a Rhodiola rosea cDNA encoding tyrosine decarboxylase (2009), J. Plant Physiol., 166, 1581-1586.
[Bartley 2010] Bartley, G.E.; Breksa, A.P.; Ishida, B.K. PCR amplification and cloning of tyrosine decarboxylase involved in synephrine biosynthesis in Citrus (2010), N. Biotechnol., 27, 308-316.
[Pessione 2009] Pessione, E.; Pessione, A.; Lamberti, C.; Coisson, D.J.; Riedel, K.; Mazzoli, R.; Bonetta, S.; Eberl, L.; Giunta, C. First evidence of a membrane-bound, tyramine and beta-phenylethylamine producing, tyrosine decarboxylase in Enterococcus faecalis: a two-dimensional electrophoresis proteomic study (2009), Proteomics, 9, 2695-2710.
[Bunkova 2011] Bunkova, L.; Bunka, F.; Pollakova, E.; Podesvova, T.; Drab, V. The effect of lactose, NaCl and an aero/anaerobic environment on the tyrosine decarboxylase activity of Lactococcus lactis subsp. cremoris and Lactococcus lactis subsp. lactis (2011), Int. J. Food Microbiol., 147, 112-119.
[Arena 2011] Arena, M.P.; Romano, A.; Capozzi, V.; Beneduce, L.; Ghariani, M.; Grieco, F.; Lucas, P.; Spano, G. Expression of Lactobacillus brevis IOEB 9809 tyrosine decarboxylase and agmatine deiminase genes in wine correlates with substrate availability (2011), Lett. Appl. Microbiol., 53, 395-402.
[Torrens-Spence 2013] Torrens-Spence, M.P.; Liu, P.; Ding, H.; Harich, K.; Gillaspy, G.; Li, J. Biochemical evaluation of the decarboxylation and decarboxylation-deamination activities of plant aromatic amino acid decarboxylases (2013), J. Biol. Chem., 288, 2376-2387.
[Liu 2014] Liu, F.; Xu, W.; Du, L.; Wang, D.; Zhu, Y.; Geng, Z.; Zhang, M.; Xu, W. Heterologous expression and characterization of tyrosine decarboxylase from Enterococcus faecalis R612Z1 and Enterococcus faecium R615Z1 (2014), J. Food Prot., 77, 592-598.
[Lan 2013] Lan, X.; Chang, K.; Zeng, L.; Liu, X.; Qiu, F.; Zheng, W.; Quan, H.; Liao, Z.; Chen, M.; Huang, W.; Liu, W.; Wang, Q. Engineering salidroside biosynthetic pathway in hairy root cultures of Rhodiola crenulata based on metabolic characterization of tyrosine decarboxylase (2013), PLoS ONE, 8, e75459.
[Zhang 2014] Zhang, K.; Ni, Y. Tyrosine decarboxylase from Lactobacillus brevis: soluble expression and characterization (2014), Protein Expr. Purif., 94, 33-39.
[De la Cruz-Chacon 2013] De la Cruz-Chacon, I.; Gonalez-Esquinca, A. Activities of enzymes catalyzing benzylisoquinoline alkaloid biosynthesis in Annona diversifolia saff. during early development (2013), Russ. J. Plant Physiol., 60, 791-799.
[Kmiec 2018] Kmiec, K.; Sempruch, C.; Chrzanowski, G.; Czerniewicz, P. The effect of Tetraneura ulmi L. galling process on the activity of amino acid decarboxylases and the content of biogenic amines in Siberian elm tissues (2018), Bull. Entomol. Res., 108, 69-76 .
[Perez 2017] Perez, M.; Ladero, V.; Del Rio, B.; Redruello, B.; de Jong, A.; Kuipers, O.; Kok, J.; Martin, M.C.; Fernandez, M.; Alvarez, M.A. The relationship among tyrosine decarboxylase and agmatine deiminase pathways in Enterococcus faecalis (2017), Front. Microbiol., 8, 2107 .
[Yang 2018] Yang, W.; Peng, T.; Li, T.; Cen, J.; Wang, J. Tyramine and tyrosine decarboxylase gene contributes to the formation of cyanic blotches in the petals of pansy (Viola x wittrockiana) (2018), Plant Physiol. Biochem., 127, 269-275 .
[Noda 2015] Noda, S.; Shirai, T.; Mochida, K.; Matsuda, F.; Oyama, S.; Okamoto, M.; Kondo, A. Evaluation of Brachypodium distachyon L-tyrosine decarboxylase using L-tyrosine over-producing Saccharomyces cerevisiae (2015), PLoS ONE, 10, e0125488 .